fisetin
Sus scrofa, Comparative Toxicogenomics Database, MeSH C017875

Fisetin results in decreased expression of mRNA:
- HSD3B1 (PMID 29544186)

Interactions in context:
- [bisphenol A co-treated with fisetin] results in increased expression of CASP3 mRNA (PMID 29544186)
- [bisphenol A co-treated with fisetin] results in decreased expression of CYP11A1 mRNA (PMID 29544186)
- fisetin promotes the reaction [bisphenol A results in decreased expression of CYP11A1 mRNA] (PMID 29544186)
- bisphenol A promotes the reaction [fisetin inhibits the reaction [FSHB protein results in increased chemical synthesis of and results in increased secretion of Progesterone]] (PMID 29544186)
- fisetin inhibits the reaction [FSHB protein results in increased chemical synthesis of and results in increased secretion of Progesterone] (PMID 29544186)
- fisetin promotes the reaction [bisphenol A inhibits the reaction [FSHB protein results in increased chemical synthesis of and results in increased secretion of Progesterone]] (PMID 29544186)
- bisphenol A promotes the reaction [fisetin results in decreased expression of HSD3B1 mRNA] (PMID 29544186)
- fisetin promotes the reaction [bisphenol A results in decreased expression of HSD3B1 mRNA] (PMID 29544186)
- [bisphenol A co-treated with fisetin] results in decreased expression of STAR mRNA (PMID 29544186)
- fisetin promotes the reaction [bisphenol A results in decreased expression of STAR mRNA] (PMID 29544186)

Effects on cell and tissue processes:
- bisphenol A promotes the reaction [fisetin results in increased negative regulation of cell population proliferation], in Granulosa Cells, Cells, Cultured (PMID 29544186)
- fisetin promotes the reaction [bisphenol A results in increased negative regulation of cell population proliferation], in Granulosa Cells, Cells, Cultured (PMID 29544186)
- fisetin results in increased negative regulation of cell population proliferation, in Granulosa Cells, Cells, Cultured (PMID 29544186)
- [bisphenol A co-treated with fisetin] results in increased negative regulation of progesterone biosynthetic process, in Granulosa Cells, Cells, Cultured (PMID 29544186)
- fisetin promotes the reaction [bisphenol A results in increased negative regulation of progesterone biosynthetic process], in Granulosa Cells, Cells, Cultured (PMID 29544186)
